starch degradation locus of [Eubacterium] rectale (PUL0596)
===========================================================

Experimentally studied polysaccharide utilization locus (dbCAN-PUL).
Substrate: starch
Direction: degradation
Organism: [Eubacterium] rectale
Genome: FP929042, 196460-202017
Loci: EUR_01830-01860
Evidence: enzyme activity assay, qPCR, crystallization
PMID: 25388295
CAZyme families: GH13_36
Paper: Molecular details of a starch utilization pathway in the human gut symbiont Eubacterium rectale. 25388295, Mol Microbiol. 2015 Jan;95(2):209-30. doi: 10.1111/mmi.12859. Epub 2014 Dec 19.

Eubacterium rectale is a prominent human gut symbiont yet little is known about the molecular strategies this bacterium has developed to acquire nutrients within the competitive gut ecosystem. Starch is one of the most abundant glycans in the human diet, and E. rectale increases in vivo when the host consumes a diet rich in resistant starch, although it is not a primary degrader of this glycan. Here we present the results of a quantitative proteomics study in which we identify two glycoside hydrolase 13 family enzymes, and three ABC transporter solute-binding proteins that are abundant during growth on starch and, we hypothesize, work together at the cell surface to degrade starch and capture the released maltooligosaccharides. EUR_21100 is a multidomain cell wall anchored amylase that preferentially targets starch polysaccharides, liberating maltotetraose, whereas the membrane-associated maltogenic amylase EUR_01860 breaks down maltooligosaccharides longer than maltotriose. The three solute-binding proteins display a range of glycan-binding specificities that ensure the capture of glucose through maltoheptaose and some alpha1,6-branched glycans. Taken together, we describe a pathway for starch utilization by E. rectale DSM 17629 that may be conserved among other starch-degrading Clostridium cluster XIVa organisms in the human gut.

Genes in order:

EUR_01830, 1-1269 (+): signal transduction protein, SBP_bac_1
EUR_01840, 1372-2751 (+): transporter, TC 3.A.1.1.27
EUR_01850, 2751-3638 (+): transporter, TC 3.A.1.1.27
EUR_01860, 3864-5558 (+): CAZyme, GH13_36